# MCM4 mutation
KEGG variant 4173v1, Homo sapiens
Type: Loss of function
Gene: MCM4  minichromosome maintenance complex component 4

## Variations
mutations; OmimVar: 602638

## Networks
Double-strand break repair (nt06506)
DNA replication (nt06509)

## Diseases
Immunodeficiency associated with DNA repair defects (H00094)

## References
Gineau L et al. Partial MCM4 deficiency in patients with growth retardation, adrenal insufficiency, and natural killer cell deficiency. J Clin Invest 122:821-32 (2012) doi:10.1172/JCI61014
